L-arginine degradation via ADI pathway in Bacillus subtilis (strain 168)

Class: Amino-acid degradation

Member: Arginine repressor, gene argR (BSU24250), UniProt P17893
  Location: Cytoplasm
  Function: Represses the synthesis of biosynthetic enzymes and activates the arginine catabolism. Controls the transcription of the two operons rocABC and rocDEF.
